Reaction: ATP + tRNA(Tyr) + L-beta-(5-Hydroxy-2-pyridyl)-alanine <-> Diphosphate + AMP + L-beta-(5-Hydroxy-2-pyridyl)-alanyl-tRNATyr (SABIO-RK)

Escherichia coli: tyrosine---tRNA ligase (EC 6.1.1.1), tyrS (P0AGJ9). Source: A mutant Escherichia coli tyrosyl-tRNA synthetase utilizes the unnatural amino acid azatyrosine more efficiently than tyrosine (PMID 11006270).
  tRNA(Tyr) + L-beta-(5-Hydroxy-2-pyridyl)-alanine + ATP => L-beta-(5-Hydroxy-2-pyridyl)-alanyl-tRNATyr + AMP + Diphosphate; rate law Michaelis-Menten; recombinant; pH 7.5, 30 °C; concentration(unknown compound) 1e-09 to 5e-08 M, Km(L-beta-(5-Hydroxy-2-pyridyl)-alanine) 1.77e-05 ± 2.9e-06 M, concentration(L-beta-(5-Hydroxy-2-pyridyl)-alanine) 2e-06 to 0.000125 M, concentration(tRNA(Tyr)) 5 to 50 mg/ml, kcat 0.11 ± 0.02 s^-1
  L-beta-(5-Hydroxy-2-pyridyl)-alanine + ATP + tRNA(Tyr) => Diphosphate + L-beta-(5-Hydroxy-2-pyridyl)-alanyl-tRNATyr + AMP; concentration(Enzyme) 5e-09 to 5e-08 M, concentration(L-beta-(5-Hydroxy-2-pyridyl)-alanine) 2e-06 to 0.000125 M, concentration(tRNA(Tyr)) 5 to 50 mg/ml, Km(L-beta-(5-Hydroxy-2-pyridyl)-alanine) 3.76e-05 ± 6.3e-06 M, kcat 0.042 ± 0.02 s^-1